Compound: Coronaridine
KEGG compound C09139
Also called: (-)-Coronaridine

## Properties
* Formula: C21H26N2O2
* Exact mass: 338.1994
* Mol weight: 338.44

## Classification
* Phytochemical compounds > Alkaloids > Alkaloids derived from tryptophan and anthranilic acid > Indole alkaloids

## Cross-references
* CAS: 467-77-6
* PubChem: 11331
* KNApSAcK: C00001709
* NIKKAJI: J11.324G
